7-cyano-7-deazaguanine biosynthesis in Nostoc sp. (strain PCC 7120 / SAG 25.82 / UTEX 2576)

Class: Purine metabolism

Member: 7-cyano-7-deazaguanine synthase, gene queC (alr5095), UniProt Q8YM45, EC 6.3.4.20
  7-carboxy-7-carbaguanine + NH4(+) + 2 ATP => 7-cyano-7-carbaguanine + 2 AMP + 2 diphosphate + 2 H(+) [RHEA:27982]
  7-carboxy-7-carbaguanine + ATP + H(+) => 7-carboxyadenylyl-7-carbaguanine + diphosphate [RHEA:85175]
  7-carboxyadenylyl-7-carbaguanine + NH4(+) => 7-amido-7-carbaguanine + AMP + 2 H(+) [RHEA:85179]
  7-amido-7-carbaguanine + ATP => 7-iminomethyladenylyl-7-carbaguanine + diphosphate [RHEA:85183]
  7-iminomethyladenylyl-7-carbaguanine => 7-cyano-7-carbaguanine + AMP + H(+) [RHEA:85187]
  Cofactors: Zn(2+)
  Evidence for the pathway: by sequence model
